Organism: Streptomyces griseus subsp. griseus (strain JCM 4626 / CBS 651.72 / NBRC 13350 / KCC S-0626 / ISP 5235)

Sub-pathway: UMP from uracil
Step 1 of 1: Uracil phosphoribosyltransferase, gene upp (SGR_3535), UniProt B1VNY5, EC 2.4.2.9
  UMP + diphosphate = 5-phospho-alpha-D-ribose 1-diphosphate + uracil [RHEA:13017]
  Cofactors: Mg(2+)
  Regulation: Allosterically activated by GTP.
  Function: Catalyzes the conversion of uracil and 5-phospho-alpha-D-ribose 1-diphosphate (PRPP) to UMP and diphosphate.
  Evidence for the pathway: by sequence model

Pathway: UMP biosynthesis via salvage pathway (pyrimidine metabolism) in Streptomyces griseus subsp. griseus (strain JCM 4626 / CBS 651.72 / NBRC 13350 / KCC S-0626 / ISP 5235).
